rhamnogalacturonan I rhamnosyltransferase
KEGG ortholog K23280
Symbol: RRT
EC: 2.4.1.351

[Functional classification]
- KEGG Orthology (KO) > Brite Hierarchies > Protein families: metabolism > Glycosyltransferases
- Enzymes > 2. Transferases > 2.4  Glycosyltransferases > 2.4.1  Hexosyltransferases > 2.4.1.351  rhamnogalacturonan I rhamnosyltransferase
- Glycosyltransferases > Polysaccharide > Structural polysaccharide

[Genes in model organisms]
- Arabidopsis thaliana (thale cress): AT1G14020, AT2G03280, AT3G02250, AT5G15740
- Oryza sativa japonica (Japanese rice): 4325193, 4330591, 4331760, 4332719, 4340767, 9269670

[References]
- Takenaka Y et al. Pectin RG-I rhamnosyltransferases represent a novel plant-specific glycosyltransferase family. Nat Plants 4:669-676 (2018) doi:10.1038/s41477-018-0217-7
